Pathway figure: IL-27 signaling pathway in CD8+ T cells
Paper: Reframing IL-27: a central regulator of CD8+ T cell immunity. Valentina Venzin, et al. Trends Immunol. 2026 Apr;47(4). PMC13094336, F1
Candidate Homo sapiens genes, from OCR of the figure and alias matching: EBI3, TYK2, JAK1, SOCS3, STAT3, STAT1

Caption: IL-27 signaling pathway in CD8+ T cells.IL-27 is a heterodimer composed of the p28 and EBI3 subunits that signals through a receptor complex formed by IL-27RA and gp130. Engagement of IL-27 activates the Janus kinases 1 and 2 (JAK1/JAK2), and tyrosine kinase 2 (TYK2), leading to phosphorylation of signal transducer and activator of transcription factors 1 and 3 (STAT1 and STAT3). These transcription factors translocate to the nucleus and regulate key programs in CD8+ T cells, including induction of T-bet, production of effector cytokines, and acquisition of a cytotoxic phenotype. STAT3 activation also drives suppressor of cytokine signaling 3 (SOCS3) and IL-10 expression, which contribute to negative feedback and regulatory outputs, highlighting the dual nature of IL-27 in balancing effector and regulatory functions. Abbreviations: P, phosphorylation; TCR, T cell receptor
